Ligand: amitriptyline
Type: synthetic organic, approved drug

Targets:
5-HT2A receptor [Htr2a] (antagonist; pKi 8.4; rat; PMID 8876023)
5-HT2A receptor [Htr2a] (antagonist; pKi 8.0; rat; PMID 10379421)
5-HT2C receptor [Htr2c] (antagonist; pKi 8.1; rat; PMID 10379421)
5-HT6 receptor [HTR6] (antagonist; pKi 6.9-7.2; human; PMID 8522988, 9730917, 9284367)
5-HT6 receptor [Htr6] (antagonist; pKi 6.5-7.2; rat; PMID 7680751, 9225298, 9730917)
5-HT7 receptor [Htr7] (antagonist; pKi 6.4; mouse; PMID 8394987)
5-HT7 receptor [Htr7] (antagonist; pKi 6.9-7.0; rat; PMID 8394362)
α1A-adrenoceptor [ADRA1A] (antagonist; pKi 8.2; human; PMID 32608144)
H1 receptor [HRH1] (antagonist; pKi 9.3; human; PMID 16782354)
Kir3.2 [Kcnj6] (channel blocker, antagonist; pIC50 4.0; mouse; PMID 15150531)
Kir3.4 [Kcnj5] (channel blocker, antagonist; pIC50 3.6; mouse; PMID 15150531)
LPA1 receptor [LPAR1] (antagonist; pIC50 6.2; human; PMID 32007501)
M1 receptor [CHRM1] (antagonist; pKi 7.8; human; PMID 8100134)
M2 receptor [CHRM2] (antagonist; pKi 7.9; human; PMID 8100134)
M3 receptor [CHRM3] (antagonist; pKi 7.9; human; PMID 8100134)
M4 receptor [CHRM4] (antagonist; pKi 8.1; human; PMID 8100134)
M5 receptor [CHRM5] (antagonist; pKi 7.8; human; PMID 8100134)
NET [SLC6A2] (inhibitor, inhibition, non-selective; pKi 6.5; human; PMID 23602445)
SERT [SLC6A4] (inhibitor, inhibition, selective; pKi 6.8; human; PMID 23602445)